Rationale for combining immune checkpoint inhibitors with antiangiogenic drugs, anti-tumor immune response modulation adapted from Amin et al
Targeting the PD-1/PD-L1 Pathway in Renal Cell Carcinoma. Solène-Florence Kammerer-Jacquet, et al. Int J Mol Sci. 2019 Apr;20(7):1692. PMC6480014, F2

Rationale for combining immune checkpoint inhibitors with antiangiogenic drugs, anti-tumor immune response modulation adapted from Amin et al. Frontiers in Oncology. 2019. TCR, T cell receptor; MDSC, myeloid derived suppressor cells; VEGF, vascular endothelial growth factor; PD-1, programmed death 1; PD-L1, programmed death ligand 1; CTLA 4, cytotoxic T lymphocyte antigen 4.

Automatic matches of the figure's words to Homo sapiens gene names (unchecked): CTLA4, IDO1, CD274, TRA, TRB, PDCD1, KDR, FLT4, TRD, FLT1, TRG
